Pathway: glycogen biosynthesis
Organism: Clostridium kluyveri (strain ATCC 8527 / DSM 555 / NBRC 12016 / NCIMB 10680 / K1)

Class: Glycan biosynthesis

Member: Glycogen synthase, gene glgA (CKL_3497), UniProt A5N2Z2, EC 2.4.1.21
  [(1->4)-alpha-D-glucosyl](n) + ADP-alpha-D-glucose = [(1->4)-alpha-D-glucosyl](n+1) + ADP + H(+) [RHEA:18189]
  Evidence for the pathway: by sequence model
Member: Glucose-1-phosphate adenylyltransferase, gene glgC (CKL_3494), UniProt A5N2Y9, EC 2.7.7.27
  alpha-D-glucose 1-phosphate + ATP + H(+) = ADP-alpha-D-glucose + diphosphate [RHEA:12120]
  Function: Involved in the biosynthesis of ADP-glucose, a building block required for the elongation reactions to produce glycogen. Catalyzes the reaction between ATP and alpha-D-glucose 1-phosphate (G1P) to produce pyrophosphate and ADP-Glc.
  Evidence for the pathway: by sequence model
